FOXM1: innate immunity interactions
Curated in InnateDB. Organism: Homo sapiens.

CREBBP interacts with FOXM1 (physical association). anti bait coimmunoprecipitation, epithelial cell, osteosarcoma cell line, PMID 15024056; affinity chromatography technology, PMID 15024056
FOXM1 interacts with CCNB1 (physical association). anti bait coimmunoprecipitation, epithelial cell, osteosarcoma cell line, PMID 15024056; affinity chromatography technology, PMID 15024056
FOXM1 interacts with CDC25B (physical association). anti bait coimmunoprecipitation, epithelial cell, osteosarcoma cell line, PMID 15024056; affinity chromatography technology, PMID 15024056
FOXM1 interacts with CDK1 (physical association). anti bait coimmunoprecipitation, epithelial cell, osteosarcoma cell line, PMID 15024056; affinity chromatography technology, PMID 15024056
FOXM1 interacts with CDK2 (physical association). anti bait coimmunoprecipitation, epithelial cell, osteosarcoma cell line, PMID 15024056; affinity chromatography technology, PMID 15024056
FOXM1 interacts with Lama4 (transcriptional regulation; Lama4 dna). electrophoretic mobility supershift assay, epithelial cell, osteosarcoma cell line, PMID 15817462
FOXM1 interacts with RB1 (physical association). anti bait coimmunoprecipitation, epithelial cell, osteosarcoma cell line, PMID 15024056; affinity chromatography technology, PMID 15024056
RELA interacts with FOXM1 (physical association). anti bait coimmunoprecipitation, lymphocyte, chronic myeloid leukemia cell line, PMID 27492973
RELA interacts with FOXM1 (transcriptional regulation). chromatin immunoprecipitation assay, lymphocyte, chronic myeloid leukemia cell line, PMID 27492973